Strategies for Enhancing in vitro Degradation of Linuron by Variovorax sp. Strain SRS 16 Under the Guidance of Metabolic Modeling
Strategies for Enhancing in vitro Degradation of Linuron by Variovorax sp. Strain SRS 16 Under the Guidance of Metabolic Modeling. Kusum Dhakar, et al. Front Bioeng Biotechnol. 2021;9:602464. PMC8084104, F4

Linuron degradation status (at round 10) under the influence of supplements with the ortho- and meta-cleavage pathway (Pathways 2 and 3) vs. the modified ortho-cleavage pathway (Pathway 1). Substrates in red were selected for further validation in the lab experiment. The x and y scales represent the amount of linuron (%).
